Caption: KEGG map highlighting the metabolic pathways displaying habitat-specific selection pressure in CF-derived and environmental isolates from the IPCD. The figure shows the metabolic pathways influenced by habitat-specific selection pressures (pink) mapped onto the comprehensive metabolic pathways map hosted by the KEGG [19]. Reactions associated with CF-derived isolates are shown in green whereas reactions associated with environmental isolates are shown in blue. Note that some reactions are overlain in more than one colour because they are differentially selected in CF- and environmental isolates, leading to different shades of colouration, such as purple and brown. Selected domains of metabolism associated with key signatures of selection are boxed (in green or blue, as appropriate) and identified. The full list of metabolic pathways (and their associated ORFs) that are differentially affected in the CF- and environmentally derived isolates is shown in Supplementary Table S5. Inset. Boxplot showing the distribution of ORFs catalyzing either main-sequence pathway reactions (‘within pathway reactions’) or branchpoint reactions (‘associated reactions’). Note that the furthest outlier in this plot are the reaction(s) catalyzing β-oxidation of fatty acids (KEGG code M00087). The enzymes catalyzing these reactions are highly conserved in environmental isolates, but are subject to positive selection in CF-associated isolates. The other outlier was associated jointly with enzymes of the methylcitrate cycle (M00982) [20, 21] and enzymes of adenine nucleotide degradation (M00958)
Paper: Genome-wide evolutionary selection pressures acting on Pseudomonas aeruginosa residing in different environments. Pok-Man Ho, et al. NAR Mol Med. 2025 Oct;2(4). PMC12771364, F4
Pathway figure: KEGG map highlighting the metabolic pathways displaying habitat-specific selection pressure in CF-derived and environmental isolates from the IPCD
